# LACS1, long chain acyl-CoA synthetase 1 (Arabidopsis thaliana)

Lipid-related gene in the LIPID MAPS Proteome Database (LMP010561). Gene ID 819337. UniProt O22898.

Synonyms: CER8; ECERIFERUM 8; LACS1; LONG-CHAIN ACYL-COA SYNTHASE 1; T8I13.8
EC Number: 6.2.1.3
Summary: Encodes an acyl-CoA synthetase that acts on long-chain and very-long-chain fatty acids, involved in cuticular wax and cutin biosynthesis
Catalytic Activity: ATP + a long-chain fatty acid + CoA = AMP + diphosphate + an acyl-CoA. {ECO:0000269 PubMed:12177484}.
Cofactor: Name=Mg(2+); Xref=ChEBI:CHEBI:18420; Evidence={ECO:0000250};
Disruption Phenotype: In stem, fewer and flatter wax crystals and disorganized cuticle proper and thinner cuticular layer. Reduced amount of wax in all chemical classes on the stem and leaf, except in the very long-chain fatty acid (VLCFA) class with acids longer than 24 carbons (C(24)). {ECO:0000269 PubMed:19392700, ECO:0000269 PubMed:20237894}.
Function: Activation of long-chain fatty acids for both synthesis of cellular lipids, and degradation via beta-oxidation. Acts in both the wax and cutin pathways. Preferentially uses palmitate, palmitoleate, linoleate and eicosenoate. Seems to have a specific activity against very long-chain fatty acid (VLCFA) class with acids longer than 24 carbons (C(24)). {ECO:0000269 PubMed:12228482, ECO:0000269 PubMed:19392700, ECO:0000269 PubMed:20237894}.
Pathway: Lipid metabolism; fatty acid metabolism.
Similarity: Belongs to the ATP-dependent AMP-binding enzyme family. {ECO:0000305}.
Subcellular Location: Endoplasmic reticulum {ECO:0000269 PubMed:20237894}.
Tissue Specificity: Epidermal-specific expression along the entire stem. In cauline leaves, was expressed over the entire leaf surface, most strongly in trichomes and guard cells, but not in mesophyll cells. In flowers, the expression was detected in the stigma and filaments of the stamens, and in the carpel was expressed specifically in ovaries. In roots, was expressed in primary and lateral roots, but not in the root tips. {ECO:0000269 PubMed:19392700, ECO:0000269 PubMed:20237894}.
KEGG pathways: Fatty acid biosynthesis; Fatty acid degradation; Peroxisome
GO function: ATP binding (IEA); long-chain fatty acid-CoA ligase activity (IDA); very long-chain fatty acid-CoA ligase activity (IDA)
GO process: cutin biosynthetic process (IMP); fatty acid metabolic process (TAS); long-chain fatty acid metabolic process (IDA); wax biosynthetic process (IMP)
GO component: endoplasmic reticulum (IDA)
Domains: AMP-binding, conserved site; AMP-dependent synthetase/ligase